25-hydroxycholesterol
Mus musculus, Comparative Toxicogenomics Database, MeSH C007997

25-hydroxycholesterol results in increased expression of mRNA:
- Abca1, Fas (PMID 19260826)
- Abcg1 (PMID 31011801)
- Nos2 (PMID 12085989)

25-hydroxycholesterol results in decreased expression of mRNA:
- Hmgcr, Insig1, Ldlr (PMID 19260826)

25-hydroxycholesterol results in decreased expression of protein:
- Hmgcr, Ldlr (PMID 19260826)

25-hydroxycholesterol results in increased activity of protein:
- Nr1h3 (PMID 9603267)

25-hydroxycholesterol results in increased expression of protein:
- Srebf1 (PMID 19260826)

Interactions in context:
- CYP27A1 protein results in increased chemical synthesis of 25-hydroxycholesterol (PMID 17890683)
- CYP7B1 gene mutant form results in increased abundance of 25-hydroxycholesterol (PMID 10748047)
- CYP7B1 protein results in increased metabolism of 25-hydroxycholesterol (PMID 10748047)
- SULT2B1 protein inhibits the reaction [3,5-diethoxycarbonyl-1,4-dihydrocollidine results in increased abundance of 25-hydroxycholesterol] (PMID 27052460)

Effects on cell and tissue processes:
- 25-hydroxycholesterol results in decreased cell division, in Macrophages, Cell Line (PMID 31011801)
- 25-hydroxycholesterol results in decreased cell division, in Adipose Tissue, Macrophages (PMID 31011801)
- [25-hydroxycholesterol affects mitotic cell cycle] which results in increased G0 to G1 transition, in Macrophages, Cell Line (PMID 31011801)
- [25-hydroxycholesterol affects mitotic cell cycle] which results in increased G0 to G1 transition, in Adipose Tissue, Macrophages (PMID 31011801)
- [25-hydroxycholesterol affects mitotic cell cycle] which results in decreased G2/M transition of mitotic cell cycle, in Macrophages, Cell Line (PMID 31011801)
- [25-hydroxycholesterol affects mitotic cell cycle] which results in decreased G2/M transition of mitotic cell cycle, in Adipose Tissue, Macrophages (PMID 31011801)
- 25-hydroxycholesterol affects mitotic cell cycle, in Macrophages, Cell Line (PMID 31011801)
- 25-hydroxycholesterol affects mitotic cell cycle, in Adipose Tissue, Macrophages (PMID 31011801)
- [6F peptide results in increased negative regulation of cholesterol metabolic process] which results in decreased abundance of 25-hydroxycholesterol, in Jejunum (PMID 29899427)
- [3,5-diethoxycarbonyl-1,4-dihydrocollidine results in increased positive regulation of cholesterol metabolic process] which results in increased abundance of 25-hydroxycholesterol, in Liver, Multipotent Stem Cells (PMID 27052460)
